Pathway figure: Classical KEAP1/NRF2 signaling pathway
Paper: Nuclear Factor Erythroid 2-Related Factor 2 in Regulating Cancer Metabolism. Katarína Smolková, et al. Antioxid Redox Signal.  November 1, 2020;33(13):966-997. PMC7533893, F2
Text mining of the figure suggests these Homo sapiens genes: CUL3, GCLC, GCLM, GPX2, SRXN1, TXNRD1, PGD, IDH1, ME1, KEAP1, HMOX1

Caption: The classical KEAP1/NRF2 signaling pathway. Under basal conditions, KEAP1 binds to NRF2 and links NRF2 to the KEAP1-Cul3-E3 ubiquitin ligase complex, resulting in ubiquitination and degradation of NRF2. In response to stress, KEAP1-NRF2 binding is disrupted, NRF2 is stabilized, and free NRF2 translocates to the nucleus, where it heterodimerizes with the small Maf proteins, binds to AREs, and induces the transcription of its target genes. ARE, antioxidant response element; Cul3, cullin 3; Gclc, glutamate-cysteine ligase catalytic subunit; Gclm, glutamate-cysteine ligase modifier subunit; Gsr1, glutathione reductase 1; GST, glutathione S-transferase; Gpx2, glutathione peroxidase 2; G6pd, glucose-6-phosphate dehydrogenase; Hmox1, heme oxygenase 1; Idh1, isocitrate dehydrogenase 1; Me1, malic enzyme 1; Mrp1, multidrug resistance-associated protein 1; NRF2 or Nfe2l2, nuclear factor E2-related factor 2; Nqo1, NAD(P)H quinone dehydrogenase 1; Pgd, 6-phosphogluconate dehydrogenase; Srxn1, sulfiredoxin 1; Txn, thioredoxin; Txnrd1, thioredoxin reductase 1. Color images are available online.
